Carotenoid biosynthetic pathway in purple bacteria
Pathway Evolution by Horizontal Transfer and Positive Selection Is Accommodated by Relaxed Negative Selection upon Upstream Pathway Genes in Purple Bacterial Carotenoid Biosynthesis  . Jonathan L. Klassen. J Bacteriol. 2009 Dec;191(24):7500-7508. PMC2786601, F1

Carotenoid biosynthetic pathway in purple bacteria. For simplicity, not all subpathways are shown. Carbon numbers for the ψ end group are shown for phytoene.
